# Dictamnus root bark
KEGG drug D09171

## Properties
  Source: Dictamnus dasycarpus
  Component: Dictamine, Skimmianine, Limonin, Obacunone, Obacunoic acid, Fraxinellone, Trigonelline, Choline, Dictamnolide, Campesterol, Sitosterol

## Efficacy
  Analgesic, Antidote, Antipyretic, Choleretic

## Classification
  Risk category of Japanese OTC drugs > Second-class OTC drugs > Crude drugs > Dictamnus root bark
  Crude drugs > Dicot plants: rosids > Rutaceae (rue family)

## Comment
  Rutaceae (rue family) Dictamnus root bark

## Cross-references
  PubChem: 96025851
